RHEA:36307: feruloyl-CoA hydratase/lyase

Enzyme classification: EC 4.1.2.61, feruloyl-CoA hydratase/lyase
Equation: (E)-caffeoyl-CoA + H2O = 3,4-dihydroxybenzaldehyde + acetyl-CoA
Left side:
- (E)-caffeoyl-CoA [trans-caffeoyl-CoA(4−)]: CHEBI:87136; formula C30H38N7O19P3S, charge -4; SMILES CC(C)(COP(=O)([O-])OP(=O)([O-])OC[C@H]1O[C@@H](n2cnc3c(N)ncnc32)[C@H](O)[C@@H]1OP(=O)([O-])[O-])[C@@H](O)C(=O)NCCC(=O)NCCSC(=O)/C=C/c1ccc(O)c(O)c1
- H2O [water]: CHEBI:15377; formula H2O, charge 0; SMILES O
Right side:
- 3,4-dihydroxybenzaldehyde: CHEBI:50205; formula C7H6O3, charge 0; SMILES O=Cc1ccc(O)c(O)c1
- acetyl-CoA [acetyl-CoA(4−)]: CHEBI:57288; formula C23H34N7O17P3S, charge -4; SMILES CC(=O)SCCNC(=O)CCNC(=O)[C@H](O)C(C)(C)COP(=O)([O-])OP(=O)([O-])OC[C@H]1O[C@@H](n2cnc3c(N)ncnc32)[C@H](O)[C@@H]1OP(=O)([O-])[O-]
Reaction SMILES (left to right): CC(C)(COP(=O)([O-])OP(=O)([O-])OC[C@H]1O[C@@H](N2C=NC3=C2N=CN=C3N)[C@H](O)[C@@H]1OP(=O)([O-])[O-])[C@@H](O)C(=O)NCCC(=O)NCCSC(=O)/C=C/C1=CC(O)=C(O)C=C1.[H]O[H]>>[H]C(=O)C1=CC(O)=C(O)C=C1.CC(=O)SCCNC(=O)CCNC(=O)[C@H](O)C(C)(C)COP(=O)([O-])OP(=O)([O-])OC[C@H]1O[C@@H](N2C=NC3=C2N=CN=C3N)[C@H](O)[C@@H]1OP(=O)([O-])[O-]
Status: approved, chemically balanced.
Gene Ontology function: GO:0050547 feruloyl-CoA hydratase/lyase activity
Cross-references: MetaCyc RXN-21005
Comment: Multi-step reaction: RHEA:62424 and RHEA:62428

Enzymes curated in Swiss-Prot (1 proteins, 1 organisms):
- Pseudomonas fluorescens: Hydroxycinnamoyl-CoA hydratase-lyase (O69762; experimental; PMID:10222033)

Literature: PMID:10222033, PMID:12534466, PMID:10543794, PMID:18479250, PMID:22328668, PMID:9461612, PMID:9579070
